# ARMC2
Organism: Homo sapiens
Identifier: Q8NEN0
Protein name: Armadillo repeat-containing protein 2

Regulation collected from pathway and interaction resources:
1. AR (Androgen receptor) regulates transcription of ARMC2 [HTRIdb; PMID 20610535]
2. E2F4 (Transcription factor E2F4) regulates transcription of ARMC2 [HTRIdb; PMID 17531812]
3. FOXP3 (Forkhead box protein P3) regulates transcription of ARMC2 [HTRIdb; PMID 20554955]

Intercellular roles and location: intracellular